Curated chemical-gene interactions, Comparative Toxicogenomics Database
Organism: Rattus norvegicus

Interactions in context:
- [the compound co-treated with Fentanyl co-treated with Midazolam] inhibits the reaction [GAST protein results in increased secretion of Histamine] (PMID 10864877)

Compound: fluanisone (MeSH C005014)
